Regulon: AdpA regulon
Species: Streptomyces coelicolor A3(2)
Database: CollecTF
Regulator gene: Q9L062

Activated targets (8):
Operon SCO0498 to SCO0499
  - SCO0498: site TGGCCGGATT at NC_003888.3:532076-532085, DNA-array expression analysis, EMSA, PSSM site search, qRT-PCR [RNA], PMID 24694298; site TGGCGACATT at NC_003888.3:532247-532256, DNA-array expression analysis, EMSA, PSSM site search, qRT-PCR [RNA], PMID 24694298; site GGGCCGATTC at NC_003888.3:532400-532409, DNA-array expression analysis, EMSA, PSSM site search, qRT-PCR [RNA], PMID 24694298; site TGGCTCGAAT at NC_003888.3:532406-532415, DNA-array expression analysis, EMSA, PSSM site search, qRT-PCR [RNA], PMID 24694298
  - SCO0499
- SCO6685: site TGGCGCGAAA at NC_003888.3:7427388-7427397, DNA-array expression analysis, EMSA, PSSM site search, qRT-PCR [RNA], PMID 24694298; site CGGCCGAAAA at NC_003888.3:7427362-7427371, DNA-array expression analysis, EMSA, PSSM site search, qRT-PCR [RNA], PMID 24694298; site GGGCGGGTTC at NC_003888.3:7427284-7427293, DNA-array expression analysis, EMSA, PSSM site search, qRT-PCR [RNA], PMID 24694298; site TGGCCAGGAC at NC_003888.3:7427274-7427283, DNA-array expression analysis, EMSA, PSSM site search, qRT-PCR [RNA], PMID 24694298; site GGGCGGATAA at NC_003888.3:7427188-7427197, DNA-array expression analysis, EMSA, PSSM site search, qRT-PCR [RNA], PMID 24694298
Operon SCO0774 to SCO0775
  - SCO0774: site GGACGGGAAC at NC_003888.3:823552-823561, DNA-array expression analysis, EMSA, PSSM site search, qRT-PCR [RNA], PMID 24694298; site GGGCGCGATC at NC_003888.3:823497-823506, DNA-array expression analysis, EMSA, PSSM site search, qRT-PCR [RNA], PMID 24694298; site TGGCGCGATC at NC_003888.3:823469-823478, DNA-array expression analysis, EMSA, PSSM site search, qRT-PCR [RNA], PMID 24694298; site CGGCCAGTCT at NC_003888.3:823400-823409, DNA-array expression analysis, EMSA, PSSM site search, qRT-PCR [RNA], PMID 24694298
  - SCO0775
Operon SCO6197 to SCO6198
  - SCO6197: site TGACCAGAAG at NC_003888.3:6808627-6808636, DNA-array expression analysis, EMSA, PSSM site search, qRT-PCR [RNA], PMID 24694298; site TGGCCGAGTT at NC_003888.3:6808575-6808584, DNA-array expression analysis, EMSA, PSSM site search, qRT-PCR [RNA], PMID 24694298; site GTTCCTGCAA at NC_003888.3:6808519-6808528, DNA-array expression analysis, EMSA, PSSM site search, qRT-PCR [RNA], PMID 24694298; site GGGCTGAAAC at NC_003888.3:6808493-6808502, DNA-array expression analysis, EMSA, PSSM site search, qRT-PCR [RNA], PMID 24694298; site TGGCTGAATT at NC_003888.3:6808329-6808338, DNA-array expression analysis, EMSA, PSSM site search, qRT-PCR [RNA], PMID 24694298
  - SCO6198
- SCO7657: site TGGCCGGATC at NC_003888.3:8483642-8483651, DNA-array expression analysis, EMSA, PSSM site search, qRT-PCR [RNA], PMID 24694298; site CGGCCATTTC at NC_003888.3:8483657-8483666, DNA-array expression analysis, EMSA, PSSM site search, qRT-PCR [RNA], PMID 24694298; site TGTCCAGAAG at NC_003888.3:8483671-8483680, DNA-array expression analysis, EMSA, PSSM site search, qRT-PCR [RNA], PMID 24694298
